DBT (Homo sapiens): relations recorded in PathBank
These relations were computed from reaction records, so a cited paper may support only one of the underlying steps.

DBT catalyses a step that follows the step catalysed by ALAS1 [PMID 1429740, 1939222, 2095458, 2188967, 2263504, 2365818 and 8 more]; ALDH4A1; CPT2 [PMID 1429740, 1528846, 2365818, 2914958, 3718468, 9621512]; CRAT [PMID 1429740, 2365818, 2914958, 3718468, 3759988, 9621512 and 2 more]; CS [PMID 1429740, 2188967, 2914958, 6824331, 7918575, 9792662 and 9 more]; GCAT [PMID 1429740, 2263504, 2365818, 2914958, 3718468, 9621512 and 1 more]; GLYAT [PMID 657530, 931988, 1429740, 2188967, 2365818, 2914958 and 12 more]; GPAM [PMID 2365818, 3718468, 9621512]; HADH; HADHA [PMID 2188967, 7918575, 10745006, 11839747, 15946682, 19737925]; HADHB [PMID 1429740, 2188967, 2914958, 7649996, 7775433, 7918575 and 14 more]; HSD17B10; MDH2; PPT1; SUCLG1 [PMID 1429740, 2188967, 2914958, 7918575, 9765290, 9765291 and 10 more]; SUCLG2 [PMID 1429740, 2188967, 2914958, 7918575, 9765290, 9765291 and 9 more].
DBT catalyses a step that precedes the step catalysed by ALDH4A1; CRAT.